Estradiol availability, increased leads to Activation, estrogen receptor alpha
Key event relationship 3391, AOP-Wiki
Upstream event: Estradiol availability, increased
Downstream event: Activation, estrogen receptor alpha

Taxa (evidence): Vertebrates, Invertebrates
Life stages: All life stages
Sex: Unspecific

Part of:
- SULT1E1 inhibition leading to uterine adenocarcinoma via increased estrogen availability at target organ level (AOP 504)
- Aromatase induction leading to estrogen receptor alpha activation via increased estradiol (AOP 561)
- 17β-Hydroxysteroid dehydrogenase 2, inhibition leading to activation, estrogen receptor alpha (AOP 565)

Biological plausibility:
The biological plausibility of this KERs is linked to the physiological role of E2 on estrogen-responsive tissues of all mammals.
The uterus in rodents and the human undergoes cyclical changes of growth and degeneration (Fig. 10 and 11). In both species, estrogens produced from the developing follicles stimulate endometrial growth, and progesterone is responsible for converting the estrogen primed endometrium into a receptive state. In rodents, if pregnancy does not occur, dioestrus (secretory phase in humans, cycle days 15–28) terminates with regression of the corpus luteum, and the endometrium is resorbed (menstruation in humans, cycle days 1–5). During proestrus (proliferative phase in humans, cycle days 6–14) follicles develop and start to produce estrogens that stimulate endometrial growth. During oestrous (peri-ovulatory period in humans, cycle days 13–15) ovarian follicles mature. The magnitude of uterine growth stimulation is largely dependent upon the duration of bioavailable E2 and receptor interaction (Groothius et al., 2007).
Bergman et al., 1992 studied the role of oestradiol during the mouse oestrus cycle. The study demonstrated that on proestrus, when plasma E2 levels are at the highest, the cell nuclear ER concentration in uterus was greater than metestrus. This increase was attributable to an increase in total cellular ER (cytosolic and nuclear) and secondarily to activation of ER (measured by its distribution from cytosolic to the nuclear fraction) (Tables 4 and 5).
Table 4. Uterine weight, DNA, RNA, and plasma concentrations of E2 during the estrous cycle of C57BL/6J mice. from Bergman et al., 1992
Table 5. Uterine weight, DNA, RNA, and plasma concentrations of E2 in E2-treated OVX mice. from Bergman et al., 1992
Overall, this study demonstrated in mice a strong association between E2 and the biosynthesis and intracellular distribution of the uterine ER and its mRNA.
The study indicated that the basis for increased nuclear ER on proestrus involves two estrogen-dependent components: 1. activation of ER to a nucleophilic state and 2. increased concentration of ER available for activation, the latter accounting for most of the increase in nuclear ER. The process probably begins early on the day of proestrus with increased activation of ER in response to the rising levels of E2. Increased activation of ER leads to increased DNA binding of ER, which increases ER mRNA and ER. Increased ER provides the substrate for a further increase in DNA-bound ER, which serves to amplify the effect of the rising E2 in a feed-forward cascade that ultimately leads to the dramatic increases in ER mRNA, ER, and polyadenylated RNA that are observed at midday on proestrus (Bergman et al., 2005).

Empirical evidence:
The mechanism of action for E2 in uterus is well-known as well as its interaction with ER and consequent activation of the signalling cascade. One study has been included in support of the empirical evidence of the current KERs in the context of the postulated AOP.
OESTRADIOL (see Table 6)
Table 6. Empirical evidence table assembled for KER2, Oestradiol
Species, life-stage, sex tested | Stressor(s) | Upstream Effect: increased E2 availability in uterus(Y/N) | Downstream Effect: ER activation in uterus(Y/N) | Effect on increased E2 availability in uterus (descriptive) | Effect on ER activation in uterus (descriptive) | Citation
C57BL/6J mice female 3-6 months old. 2 OVX | E2 | Y (indirect measurment) | Y | E2 administered in OVX mice simulated this KE. Implanted. | Increase of nuclear ER and ER mRNA | Bergman et al., 1992
OTHER Stressors
Empirical evidence may be extrapolated from different studies investigating the MoA of specific stressors; however, the KE upstream and KE downstream have never been investigated directly and together in the same experiment. The current empirical support is based on indirect evidence.
TBBPA (see Table 7)
- Sanders et al., 2016 investigated the mechanism responsible for the increased incidence of uterine lesions in TBBPA-treated rats as observed in a chronic toxicity study conducted by the National Toxicology Program (NTP). Data involving a direct evaluation of a potential increase in circulating or tissue-specific levels of oestradiol following exposure to TBBPA are not available. The authors determined that the most sensitive and efficient method to test the hypothesis that uterine lesions correlate with TBBPA-mediated disruption of estrogen homeostasis at the site-of-action was to search for TBBPA-mediated effects on genes associated with specific pathways of estrogen biosynthesis and metabolism. These changes may correlate with increased E2 or estrogen-derived reactive metabolites in the tissue; as a matter of facts, at the phenotypic level, increases in estrogen and its related signalling can cause uterine tissues to rapidly grow in size, as demonstrated by the common use of the rat uterus as a target organ for the in vivo screening of estrogen agonists and antagonists. As reported in the review by Wikoff et al.,2016 it is important to note that in the study by Sanders et al., 2016 not all gene expression changes related to estrogen signalling were increased. For example, TBBPA resulted in decreased expression of ESR2 in the proximal uterus. However, there are some lines of evidence showing that, in some instances, ESR2 may act as a repressor of ESR1 in which lower expression of ESR2 may lead to enhanced oestradiol action via increased ESR1 levels in endometrial cancer.
- Kitamura et al., 2005 investigated the effect of administered TBBPA in a uterotrophic assay. Uterine weight is a very useful index of estrogenicity (ER activation) in the immature or adult ovariectomized female rats. As a matter of facts, uterine weight (indicative of ER activation) increases many folds during proestrus under the influence of estrogen.
Table 7. Empirical evidence table assembled for KER2, TBBPA
Species, life-stage, sex tested | Stressor(s) | Upstream Effect: increased E2 availability in uterus(Y/N) | Downstream Effect: ER activation in uterus(Y/N) | Effect on increased E2 availability in uterus (descriptive) | Effect on ER activation in uterus (descriptive) | Citation
In vivo
Wistar Han rats, circa 9 wks old, female | TBBPA | Y (indirect measurement) | Y (indirect measurement) | ↑ of estrogen stimulated genes in proximal (near the cervix) and distal section (near the ovaries) of uterus (e.g., Thra, esr1, Ppara, Igf1, Cyp1b1, Ugt1a1), Ccnd2 in distal uterus Changes observed for ESR2, ttr in proximal uterus, Thrb in distal uterus, glucocorticoid receptor (GR) in proximal uterus ↓ Cyp11a1 in uterus, Hsd17B2 in distal uterus 250 mg/kg bw per day after 5 days of exposure | ↑ of estrogen stimulated genes in proximal (near the cervix) and distal section (near the ovaries) of uterus (e.g., Thra, esr1, Ppara, Igf1, Cyp1b1, Ugt1a1), Ccnd2 in distal uterus Changes observed for ESR2, ttr in proximal uterus, Thrb in distal uterus, glucocorticoid receptor (GR) in proximal uterus ↓ Cyp11a1 in uterus, Hsd17B2 in distal uterus 250 mg/kg bw per day after 5 days of exposure | Sanders et al., 2016
B6C3F1 mice (ovariectomized), 8 wks old, female | TBBPA | Y (indirect measurement) | Y (indirect measurement) | ↑ uterus/body weight in vivo with weak activity on ERE luciferase assay indicative that the substance does not bind directly to the ER 20 mg/kg bw per day after 3 days of exposure | ↑ uterus/body weight in vivo with weak activity on ERE luciferase assay indicative that the substance does not bind directly to the ER 20 mg/kg bw per day after 3 days of exposure | Kitamura et al., 2005
Triclosan (see Table 8)
- Jung et al., 2012; modulation of complement 3 (C3) mRNA in uterus is demonstrated to be an estrogen sensitive marker. Triclosan was found to up-regulate the expression of such gene. The mRNA expression is blocked by the steroid antagonists ICI and RU
- Jung et al., 2012; Uterotrophic assay. Triclosan was found to induce uterine weight. The increase uterine is reversed by the treatment with steroid antagonists ICI and RU
- Jung et al., 2012; Calbindin-D9k (CaBP-9k) has been shown to be a novel biomarker for detecting endocrine disrupting chemicals (EDCs). The CaBP-9k is an intracellular calcium binding protein and may increase calcium ion (Ca2+) absorption by buffering Ca2+ in the intestine. CaBP-9k has two calcium-binding domains that interact with Ca2+ with high affinity in the cytoplasm. The CaBP-9k gene is expressed in various tissues, including intestine, kidney, uterus, placenta, pituitary gland, and bone. The expression of the CaBP-9k gene in uterus is up-regulated by estrogen and down-regulated by progesterone (P4) during the oestrous cycle and during early pregnancy in the rat uterus. In the study by Jung et al., 2012 TCS effects on the induction of CaBP-9k mRNA and protein expression were examined by real-time PCR and Western blot analysis in the uteri of immature rats and in GH3 cells. In addition, the steroid antagonists, ICI 182,780 (ICI) and RU 486 (RU), were used to examine the involvement of E2 receptor and/or P4 receptor to verify endocrine effects of TCS. The antimicrobial agent Triclosan was found to up-regulate the expression of uterine CaBP-9k.
- Stoker et al., 2010; the present study demonstrates that Triclosan alters female postnatal reproductive development and uterine response to exogenous estrogen in the developing female rat. These responses suggest that Triclosan augments estrogen action and that there is the potential for Triclosan to alter estrogen-dependent function.
Table 8. Empirical evidence table assembled for KER2, Triclosan
Species, life-stage, sex tested | Stressor(s) | Upstream Effect: increased E2 availability in uterus(Y/N) | Downstream Effect: ER activation in uterus(Y/N) | Effect on increased E2 availability in uterus (descriptive) | Effect on ER activation in uterus (descriptive) | Citation
In vivo
Sprague-Dawley rats, immature | Triclosan | Y (indirect measurement) | Y (indirect measurement) | The antimicrobial agent Triclosan was found to up-regulate the expression of uterine CaBP-9k. Triclosan was found to up-regulate the expression of mRNA C3 in uterus. 37.5 mg/kg bw per day after 3 days of exposure Increased uterus weight/bw ratio in TCS rats treated compared to vehicle. 7.5 mg/kg bw per day after 3 days of exposure | The antimicrobial agent Triclosan was found to up-regulate the expression of uterine CaBP-9k. Triclosan was found to up-regulate the expression of mRNA C3 in uterus. 37.5 mg/kg bw per day after 3 days of exposure Increased uterus weight/bw ratio in TCS rats treated compared to vehicle. 7.5 mg/kg bw per day after 3 days of exposure | Jung et al., 2012
Female, Wistar rats, PND19 | Triclosan | N (indirect measurement) | N (indirect measurement) | No effect in a uterotrophic assay. The increase uterine weight/bw ratio was observed only in co-treatment with ethylinoestradiol | No effect in a uterotrophic assay. The increase uterine weight/bw ratio was observed only in co-treatment with ethylinoestradiol | Stoker et al., 2010
Female, Wistar rats, PND22 | Triclosan | Y (indirect measurement) | Y (indirect measurement) | Female pubertal assay: increase blotted and wet uterine absolute and relative weights at PND 42 at 150 mkd . This picture could be indicative of an estrogenic condition at uterine level but it is not informative on the MoA. 150 mg/kg bw per day after 21 days of exposure | Female pubertal assay: increase blotted and wet uterine absolute and relative weights at PND 42 at 150 mkd . This picture could be indicative of an estrogenic condition at uterine level but it is not informative on the MoA. 150 mg/kg bw per day after 21 days of exposure | Stoker et al., 2010
Female, Wistar rats, PND18 | Triclosan | N (indirect measurement) | N (indirect measurement) | No effect in a uterotrophic assay. Doses 0, 0.8, 2.4, 8.0 mg/kg bw per day | No effect in a uterotrophic assay. Doses 0, 0.8, 2.4, 8.0 mg/kg bw per day | Montagnini et al., 2018
Female, Wistar rats, PND21 | Triclosan | N (indirect measurement) | N (indirect measurement) | No effect in a uterotrophic assay. Doses 0, 1, 10, 50 mg/kg bw per day | No effect in a uterotrophic assay. Doses 0, 1, 10, 50 mg/kg bw per day | Rodriguez-Sanchez 2010
Wistar rats (Charles River) PND 13 | Triclosan | N (indirect measurement) | N (indirect measurement) | No effect in a uterotrophic assay. | No effect in a uterotrophic assay. | Louis et al., 2013
Parabens (i.e., Methylparabens/Ethylparabens) (see Table 9)
Sun et al., 2016: In this study, the uterotrophic activities of methylparaben (MP) and ethylparaben (EP) at doses close to the acceptable daily intake as allocated by JECFA were demonstrated in immature Sprague-Dawley rats by intragastric administration, and up-regulations of estrogen-responsive biomarker genes were found in uteri of the rats by quantitative real-time RT–PCR (Q-RT-PCR).
Table 9. Empirical evidence table assembled for KER2, Parabens
Species, life-stage, sex tested | Stressor(s) | Upstream Effect: increased E2 availability in uterus(Y/N) | Downstream Effect: ER activation in uterus(Y/N) | Effect on increased E2 availability in uterus (descriptive) | Effect on ER activation in uterus (descriptive) | Citation
In vivo
Sprague-Dawley rats, female, PND20 | Parabens * | Y | Y | ↑ expression of estrogen-responsive genes (i.e., icabp, CaBP-9k, itmap1, pgr) Starting from 4 mg/kg bw per day after 3 days of exposure ↑ Uterus weight Starting from 20 mg/kg bw per day after 3 days of exposure | ↑ expression of estrogen-responsive genes (i.e., icabp, CaBP-9k, itmap1, pgr) Starting from 4 mg/kg bw per day after 3 days of exposure ↑ Uterus weight Starting from 20 mg/kg bw per day after 3 days of exposure | Sun et al., 2016
* Methylparaben, Ethylparaben.
Dose and temporal concordance
In accordance with the OECD handbook for the AOP developers this section should include the extent of the evidence that KE upstream is generally impacted at doses (or stressor severities) equal to or less than those at which KE downstream is impacted. In the case of the current KER the evidence is poor, and many inconsistencies were identified.
The dose and temporal concordance tables for stressors TBBPA, Triclosan and Parabens were included in Annex A.3 of the Scientific Opinion.

Uncertainties and inconsistencies:
- E2 availability in uterus is rarely measured as stand-alone endpoint. The evidence collected on different stressors indicates the induction of specific estrogen-responsive genes; however, there is still little knowledge in this field
- There are few studies indicating which genes can be used as biomarkers indicative of an increase of E2 availability in uterus / ER activation in uterus.
- It is well-known that there is large variability in the uterotrophic assay (Brown et al., 2015), this can be explained by the differences in the experimental design
- The presence of phytoestrogen in the diet could influence the outcome of the experiments

Known modulating factors:
It is acknowledged that the increase of oestradiol (E2) content in malignant endometrium compared to macroscopically normal looking endometrium supports the idea of an important role of excessive estrogenic stimulation in the development and further progression of endometrial cancer in endometrial cancer.
However, further investigation on the impact of these modulation factors on quantitative aspects of the response-response function that describe the relationships between KEs should be performed

Response-response relationship:
In AOP504, there is only one study where the increase of E2 bioavailability in uterus and ER activation has been measured in the same experiment in vivo (Bergman et al., 1992). Therefore, there are not enough data available to make any definitive quantitative correlations.

References:
Bergman MD, Schachter BS, Karelus K, Combatsiaris EP, Garcia T and Nelson JF, 1992. Up-regulation of the uterine estrogen receptor and its messenger ribonucleic acid during the mouse estrous cycle: the role of estradiol. Endocrinology, 130:1923-1930. doi: 10.1210/endo.130.4.1547720
Jung EM, An BS, Choi KC and Jeung EB, 2012. Potential estrogenic activity of Triclosan in the uterus of immature rats and rat pituitary GH3 cells. Toxicol Lett, 208:142-148. doi: 10.1016/j.toxlet.2011.10.017
Kitamura S, Suzuki T, Sanoh S, Kohta R, Jinno N, Sugihara K, Yoshihara Si, Fujimoto N, Watanabe H and Ohta S, 2005. Comparative Study of the Endocrine-Disrupting Activity of Bisphenol A and 19 Related Compounds. Toxicological Sciences, 84:249-259. doi: 10.1093/toxsci/kfi074
Louis GW, Hallinger DR and Stoker TE, 2013. The effect of Triclosan on the uterotrophic response to extended doses of ethinyl estradiol in the weanling rat. Reprod Toxicol, 36:71-77. doi: 10.1016/j.reprotox.2012.12.001
Montagnini BG, Pernoncine KV, Borges LI, Costa NO, Moreira EG, Anselmo-Franci JA, Kiss ACI and Gerardin DCC, 2018. Investigation of the potential effects of Triclosan as an endocrine disruptor in female rats: Uterotrophic assay and two-generation study. Toxicology, 410:152-165. doi: 10.1016/j.tox.2018.10.005
Rodríguez PE and Sanchez MS, 2010. Maternal exposure to Triclosan impairs thyroid homeostasis and female pubertal development in Wistar rat offspring. J Toxicol Environ Health A, 73:1678-1688. doi: 10.1080/15287394.2010.516241
Sanders JM, Coulter SJ, Knudsen GA, Dunnick JK, Kissling GE and Birnbaum LS, 2016. Disruption of estrogen homeostasis as a mechanism for uterine toxicity in Wistar Han rats treated with tetrabromobisphenol A. Toxicology and Applied Pharmacology, 298:31-39. doi: https://doi.org/10.1016/j.taap.2016.03.007
Stoker TE, Gibson EK and Zorrilla LM, 2010. Triclosan exposure modulates estrogen-dependent responses in the female wistar rat. Toxicol Sci, 117:45-53. doi: 10.1093/toxsci/kfq180
Sun L, Yu T, Guo J, Zhang Z, Hu Y, Xiao X, Sun Y, Xiao H, Li J, Zhu D, Sai L and Li J, 2016. The estrogenicity of methylparaben and ethylparaben at doses close to the acceptable daily intake in immature Sprague-Dawley rats. Sci Rep, 6:25173. doi: 10.1038/srep25173
Wikoff DS, Rager JE, Haws LC and Borghoff SJ, 2016. A high dose mode of action for tetrabromobisphenol A-induced uterine adenocarcinomas in Wistar Han rats: A critical evaluation of key events in an adverse outcome pathway framework. Regul Toxicol Pharmacol, 77:143-159. doi: 10.1016/j.yrtph.2016.01.018